N-cycling gene composition and abundance patterns across peat depth layers
Phosphorus availability mediates pathway-specific nitrogen cycling in stratified peatland microbiomes. Shuaizhi Guo, et al. ISME Commun. 2026 Jan;6(1). PMC13298671, F3

N-cycling gene composition and abundance patterns across peat depth layers. Schematic representation of N-cycling pathways showing the relative abundance of associated genes in (a) surface and (b) subsurface peat layers. Values are expressed as percentages of total N-cycling gene pool analysed in this study, excluding genes associated with organic N hydrolysis and transformation. Only core genes encoding the key enzymes catalyzing major N-cycling pathways were included; percentages therefore represent the relative contribution of each pathway to the overall N-cycling gene pool within each layer. Arrow thickness is proportional to gene abundance within each layer. Percentage values indicate relative abundance, with color coding representing significant differences between depths. Across both panels, red text denotes significantly higher abundance compared with the other depth layer, blue text denotes significantly lower abundance, and black text indicates no significant difference (***P < .001). Pathways are distinguished by color. Purple (nitrification), green (denitrification), orange (DNRA), brown (ANAMMOX), and blue (N fixation). Key genes for each transformation are labeled in italics. Brown arrows indicate ANAMMOX pathways (hds, hzs, hzo) that were below detection limits in this study

Automatic matches of the figure's words to Homo sapiens gene names (unchecked): ST13, STIP1, HOPX, HAAO, NBL1, AMBP, CPOX, PTPN6
